cyclopropanated methyl hydroxy methoxy meroacid ACP (1 cyclopropane ring) (cpd15988) in ModelSEED biochemistry

formula C69H133N2O9PRS, charge -1, mass 1197.0

BiGG mmmeroacidcyc1ACP

Formed in:
- S-Adenosyl-L-methionine + methyl hydroxy methoxy meroacid ACP <=> S-Adenosyl-homocysteine + H+ + cyclopropanated methyl hydroxy methoxy meroacid ACP (1 cyclopropane ring) (rxn10655)
Consumed in:
- AMP + 2 H+ + cyclopropanated methyl hydroxy methoxy meroacid ACP (1 cyclopropane ring) <=> ACP + cyclopropanated methyl hydroxy methoxy meroacid AMP (1 cyclopropane ring) (rxn10644)